Larocque2014 - Metabolic reconstruction of Clostridium difficile pathogenic strain 630 (iMLTC806cdf) (BioModels MODEL1409240004): Stickland Reaction
Organism: Clostridioides difficile 630
1 reaction.

reaction | equation | compartment | EC | gene rule | PMID
ID_314: D-proline reductase | NADH + H+ + D-proline => NAD+ + 5-aminopentanoate | cytosol | 1.21.4.1 | - | -